Peptidase C2
Organism: Homo sapiens
Source: UniProt family, family

Members (14):
1. CAPN1, CAPN10, CAPN11, CAPN12, CAPN13, CAPN14, CAPN15, CAPN2, CAPN3, CAPN5, CAPN6, CAPN7, CAPN8, CAPN9